Left side:
- prostaglandin E2 [prostaglandin E2(1−)] (outside): CHEBI:606564; formula C20H31O5, charge -1; SMILES CCCCC[C@H](O)/C=C/[C@H]1[C@H](O)CC(=O)[C@@H]1C/C=C\CCCC(=O)[O-]
Right side:
- prostaglandin E2 [prostaglandin E2(1−)] (inside): CHEBI:606564; formula C20H31O5, charge -1; SMILES CCCCC[C@H](O)/C=C/[C@H]1[C@H](O)CC(=O)[C@@H]1C/C=C\CCCC(=O)[O-]
Reaction SMILES (left to right): CCCCC[C@H](O)/C=C/[C@H]1[C@H](O)CC(=O)[C@@H]1C/C=C\CCCC(=O)[O-]>>CCCCC[C@H](O)/C=C/[C@H]1[C@H](O)CC(=O)[C@@H]1C/C=C\CCCC(=O)[O-]
Status: approved, transport across a membrane, chemically balanced.

Enzymes curated in Swiss-Prot (55 proteins, 10 organisms):
- Homo sapiens (Human): SLC22A2, Solute carrier family 22 member 2 (O15244; experimental; PMID:11907186); SLC22A1, Solute carrier family 22 member 1 (O15245; experimental; PMID:11907186); SLCO2B1, Solute carrier organic anion transporter family member 2B1 (O94956; curator inference; PMID:10873595); SLCO1A2, Solute carrier organic anion transporter family member 1A2 (P46721; curator inference; PMID:19129463); SLC51A, Organic solute transporter subunit alpha (Q86UW1; by similarity); SLC51B, Organic solute transporter subunit beta (Q86UW2; by similarity); SLCO2A1, Solute carrier organic anion transporter family member 2A1 (Q92959; by similarity); SLCO4A1, Solute carrier organic anion transporter family member 4A1 (Q96BD0; physiological direction left-to-right; experimental; PMID:10873595, PMID:11316767); SLCO1B3, Solute carrier organic anion transporter family member 1B3 (Q9NPD5; curator inference; PMID:19129463); SLC22A11, Solute carrier family 22 member 11 (Q9NSA0; curator inference; PMID:11907186); SLCO3A1, Solute carrier organic anion transporter family member 3A1 (Q9UIG8; physiological direction left-to-right; experimental; PMID:10873595, PMID:14631946, PMID:16971491); SLC22A7, Solute carrier family 22 member 7 (Q9Y694; curator inference; PMID:11907186); SLCO1B1, Solute carrier organic anion transporter family member 1B1 (Q9Y6L6; experimental; PMID:10358072, PMID:10873595, PMID:19129463)
- Leucoraja erinaceus (Little skate) (Raja erinacea): slc51b, Organic solute transporter subunit beta (Q90YM4; experimental; PMID:11470901); slc51a, Organic solute transporter subunit alpha (Q90YM5; experimental; PMID:11470901)
- Mus musculus (Mouse): Slc22a1, Solute carrier family 22 member 1 (O08966; by similarity); Slc22a2, Solute carrier family 22 member 2 (O70577; by similarity); Slc51b, Organic solute transporter subunit beta (Q80WK2; by similarity); Slco2b1, Solute carrier organic anion transporter family member 2B1 (Q8BXB6; by similarity); Slco4a1, Solute carrier organic anion transporter family member 4A1 (Q8K078; physiological direction left-to-right; by similarity); Slc51a, Organic solute transporter subunit alpha (Q8R000; by similarity); Slco3a1, Solute carrier organic anion transporter family member 3A1 (Q8R3L5; physiological direction left-to-right; by similarity); Slc22a7, Solute carrier family 22 member 7 (Q91WU2; experimental; PMID:12065749, PMID:16256982); Slco1a5, Solute carrier organic anion transporter family member 1A5 (Q91YY5; by similarity); Slco1a4, Solute carrier organic anion transporter family member 1A4 (Q9EP96; by similarity); Slco2a1, Solute carrier organic anion transporter family member 2A1 (Q9EPT5; experimental; PMID:26474801); Slco1b2, Solute carrier organic anion transporter family member 1B2 (Q9JJL3; by similarity); Slco1a1, Solute carrier organic anion transporter family member 1A1 (Q9QXZ6; curator inference; PMID:11267661)
- Rattus norvegicus (Rat): Slco1a4, Solute carrier organic anion transporter family member 1A4 (O35913; curator inference; PMID:19129463); Slco1a5, Solute carrier organic anion transporter family member 1A5 (O88397; curator inference; PMID:19129463); Slco1a1, Solute carrier organic anion transporter family member 1A1 (P46720; curator inference; PMID:19129463); Slco2a1, Solute carrier organic anion transporter family member 2A1 (Q00910; by similarity); Slc22a7, Solute carrier family 22 member 7 (Q5RLM2; experimental; PMID:11504818, PMID:9650585); Slc22a1, Solute carrier family 22 member 1 (Q63089; by similarity); Slco4a1, Solute carrier organic anion transporter family member 4A1 (Q99N01; physiological direction left-to-right; by similarity); Slco3a1, Solute carrier organic anion transporter family member 3A1 (Q99N02; physiological direction left-to-right; experimental; PMID:14631946); Slco2b1, Solute carrier organic anion transporter family member 2B1 (Q9JHI3; curator inference; PMID:10973807); Slco1b2, Solute carrier organic anion transporter family member 1B2 (Q9QZX8; curator inference; PMID:19129463); Slc22a2, Solute carrier family 22 member 2 (Q9R0W2; by similarity)
- Bos taurus (Bovine): SLC51B, Organic solute transporter subunit beta (A0JNM1; by similarity); SLC22A7, Solute carrier family 22 member 7 (A6QLW8; by similarity); SLC22A1, Solute carrier family 22 member 1 (A7MBE0; by similarity); SLC51A, Organic solute transporter subunit alpha (Q3T124; by similarity); SLCO3A1, Solute carrier organic anion transporter family member 3A1 (Q8HYW2; physiological direction left-to-right; by similarity)
- Danio rerio (Zebrafish) (Brachydanio rerio): slc51a, Organic solute transporter subunit alpha (Q66I08; by similarity)
- Oryctolagus cuniculus (Rabbit): SLC22A1, Solute carrier family 22 member 1 (O77504; by similarity); SLC22A7, Solute carrier family 22 member 7 (Q3YAW7; by similarity); SLC22A2, Solute carrier family 22 member 2 (Q8MJI6; by similarity)
- Pongo abelii (Sumatran orangutan) (Pongo pygmaeus abelii): SLC22A7, Solute carrier family 22 member 7 (Q5R540; by similarity); SLC22A2, Solute carrier family 22 member 2 (Q5R5H7; by similarity); SLC22A6, Solute carrier family 22 member 6 (Q5RCH6; by similarity)
- Sus scrofa (Pig): SLC22A2, Solute carrier family 22 member 2 (O02713; by similarity); SLC22A7, Solute carrier family 22 member 7 (Q1RPP5; by similarity); SLC22A1, Solute carrier family 22 member 1 (Q863T6; by similarity)
- Xenopus tropicalis (Western clawed frog) (Silurana tropicalis): slc51a, Organic solute transporter subunit alpha (A9ULC7; by similarity)

Literature: PMID:16971491, PMID:11159893, PMID:10358072, PMID:12065749, PMID:11470901, PMID:15044627, PMID:8787677, PMID:10873595, PMID:26692285

These participants make up RHEA:50984: prostaglandin E2(out) = prostaglandin E2(in)
Cross-references: Reactome R-HSA-879528.3; Reactome R-HSA-9857682.1
